Tetrahydrobiopterin in Homo sapiens
Subsystem of RECON1, a genome-scale metabolic model of Homo sapiens. It holds 9 reactions and 5 genes.

1. GTP cyclohydrolase I (GTPCI), EC 3.5.4.16
   GTP + H2O → 2-Amino-4-hydroxy-6-(erythro-1,2,3-trihydroxypropyl)dihydropteridine triphosphate + Formate + H+  (cytosol)
   Genes: GCH1

2. 6-pyruvoyltetrahydropterin synthase (PTHPS), EC 4.2.3.12
   2-Amino-4-hydroxy-6-(erythro-1,2,3-trihydroxypropyl)dihydropteridine triphosphate → 6-Pyruvoyl-5,6,7,8-tetrahydropterin + Inorganic triphosphate  (cytosol)
   Genes: PTS

3. Sepiapterin reductase (SPR), EC 1.1.1.153
   6-Pyruvoyl-5,6,7,8-tetrahydropterin + 2 H+ + 2 Nicotinamide adenine dinucleotide phosphate - reduced → 2 Nicotinamide adenine dinucleotide phosphate + Tetrahydrobiopterin  (cytosol)
   Genes: SPR

4. GTP cyclohydrolase I, nuclear (GTPCIn), EC 3.5.4.16
   GTP + H2O → 2-Amino-4-hydroxy-6-(erythro-1,2,3-trihydroxypropyl)dihydropteridine triphosphate + Formate + H+  (nucleus)
   Genes: GCH1

5. 6-pyruvoyltetrahydropterin synthase, nuclear (PTHPSn), EC 4.2.3.12
   2-Amino-4-hydroxy-6-(erythro-1,2,3-trihydroxypropyl)dihydropteridine triphosphate → 6-Pyruvoyl-5,6,7,8-tetrahydropterin + Inorganic triphosphate  (nucleus)
   Genes: PTS

6. Sepiapterin reductase, nuclear (SPRn), EC 1.1.1.153
   6-Pyruvoyl-5,6,7,8-tetrahydropterin + 2 H+ + 2 Nicotinamide adenine dinucleotide phosphate - reduced → 2 Nicotinamide adenine dinucleotide phosphate + Tetrahydrobiopterin  (nucleus)
   Genes: SPR

7. Tetrahydrobiopterin-4a-carbinolamine dehydratase (THBPT4ACAMDASE)
   Tetrahydrobiopterin-4a-carbinolamine → 6,7-Dihydrobiopterin + H2O  (cytosol)
   Genes: PCBD1 or PCBD1

8. 6,7-dihydropteridine reductase (DHPR), EC 1.5.1.34
   6,7-Dihydrobiopterin + H+ + Nicotinamide adenine dinucleotide - reduced → Nicotinamide adenine dinucleotide + Tetrahydrobiopterin  (cytosol)
   Genes: QDPR

9. 6,7-dihydropteridine reduction (DHPR2)
   5-Methyltetrahydrofolate + 6,7-Dihydrobiopterin → H+ + 5,10-Methylenetetrahydrofolate + Tetrahydrobiopterin  (cytosol)

Genes: QDPR, GCH1, PTS, SPR, PCBD1